Oxidative phosphorylation in Cereibacter sphaeroides (Rhodobacter sphaeroides)

Class: Energy metabolism

Member: Cytochrome c oxidase subunit 1, gene ctaD, UniProt P33517, EC 7.1.1.9
  4 Fe(II)-[cytochrome c] + O2 + 8 H(+)(in) = 4 Fe(III)-[cytochrome c] + 2 H2O + 4 H(+)(out) [RHEA:11436]
  Cofactors: Cu(2+), heme
  Location: Cell membrane; Multi-pass membrane protein
  Function: Cytochrome c oxidase is the component of the respiratory chain that catalyzes the reduction of oxygen to water. Subunits 1-3 form the functional core of the enzyme complex. Co I is the catalytic subunit of the enzyme. Electrons originating in cytochrome c are transferred via the copper A center of subunit 2 and heme a of subunit 1 to the bimetallic center formed by heme a3 and copper B. This cytochrome c oxidase shows proton pump activity across the membrane in addition to the electron transfer.
